Relations of Homo sapiens GNAQ in INOH, through Pathway Commons
These relations were computed from reaction records, so a cited paper may support only one of the underlying steps. Where INOH names a whole class, such as kinases, every member is listed, tested or not.

GNAQ is in a complex with RGS1 [PMID 14762218]; RGS10 [PMID 14762218]; RGS11 [PMID 14762218]; RGS12 [PMID 14762218]; RGS13 [PMID 14762218]; RGS14 [PMID 14762218]; RGS16 [PMID 14762218]; RGS17 [PMID 14762218]; RGS18 [PMID 14762218]; RGS19 [PMID 14762218]; RGS2 [PMID 14762218]; RGS20 [PMID 14762218]; RGS3 [PMID 14762218]; RGS4 [PMID 14762218]; RGS5 [PMID 14762218]; RGS6 [PMID 14762218]; RGS7 [PMID 14762218]; RGS8 [PMID 14762218]; RGS9 [PMID 14762218].